Reaction: alpha-D-Xylulose <-> alpha-D-Xylose (SABIO-RK)
MetaNetX Reaction: MNXR134053

Bacillus coagulans: xylose isomerase (EC 5.3.1.5), A0A290GAT0. Source: Kinetic studies of Mg(2+)-, Co(2+)- and Mn(2+)-activated D-xylose isomerases (PMID 1831974).
  - alpha-D-Xylulose => alpha-D-Xylose; cofactor Mg2+; rate law Michaelis-Menten; pH 7, 35 °C; kcat 1.4 ± 0.126 s^-1, kcat/Km(alpha-D-Xylulose) 5.6e+04 M^-1 s^-1, Km(alpha-D-Xylulose) 2.5e-05 ± 3e-06 M
  - alpha-D-Xylulose => alpha-D-Xylose; cofactor Co2+; rate law Michaelis-Menten; pH 7, 35 °C; kcat/Km(alpha-D-Xylulose) 1.379e+05 M^-1 s^-1, kcat 0.8 ± 0.072 s^-1, Km(alpha-D-Xylulose) 5.8e-06 ± 6.96e-07 M
  - alpha-D-Xylulose => alpha-D-Xylose; cofactor Mn2+; rate law Michaelis-Menten; pH 7, 35 °C; kcat/Km(alpha-D-Xylulose) 1.571e+05 M^-1 s^-1, Km(alpha-D-Xylulose) 7e-05 ± 8.4e-06 M, kcat 11 ± 0.99 s^-1
Lactobacillus brevis: xylose isomerase (EC 5.3.1.5), xylA (P29443). Source: Kinetic studies of Mg(2+)-, Co(2+)- and Mn(2+)-activated D-xylose isomerases (PMID 1831974).
  - alpha-D-Xylulose => alpha-D-Xylose; cofactor Mg2+; rate law Michaelis-Menten; pH 6.5, 35 °C; kcat 0.39 ± 0.035 s^-1, kcat/Km(alpha-D-Xylulose) 2.053e+04 M^-1 s^-1, Km(alpha-D-Xylulose) 1.9e-05 ± 2.28e-06 M
  - alpha-D-Xylulose => alpha-D-Xylose; cofactor Co2+; rate law Michaelis-Menten; pH 6.5, 35 °C; kcat/Km(alpha-D-Xylulose) 4.524e+04 M^-1 s^-1, Km(alpha-D-Xylulose) 4.2e-06 ± 5.04e-07 M, kcat 0.19 ± 0.017 s^-1
  - alpha-D-Xylulose => alpha-D-Xylose; cofactor Mn2+; rate law Michaelis-Menten; pH 6.5, 35 °C; kcat/Km(alpha-D-Xylulose) 8e+04 M^-1 s^-1, kcat 9.6 ± 0.864 s^-1, Km(alpha-D-Xylulose) 0.00012 ± 1.4e-05 M
Lactococcus lactis subsp. lactis: xylose isomerase (EC 5.3.1.5).
  - alpha-D-Xylulose => alpha-D-Xylose; rate law Michaelis-Menten; pH 7.5, 35 °C; kcat/Km(alpha-D-Xylulose) 6.546e+04 M^-1 s^-1, Km(alpha-D-Xylulose) 0.00011 ± 1.3e-05 M, kcat 7.2 ± 0.648 s^-1
Lactococcus lactis subsp. lactis: xylose isomerase (EC 5.3.1.5), xylA (Q9CFG7). Source: Kinetic studies of Mg(2+)-, Co(2+)- and Mn(2+)-activated D-xylose isomerases (PMID 1831974).
  - alpha-D-Xylulose => alpha-D-Xylose; cofactor Mg2+; rate law Michaelis-Menten; pH 7.5, 35 °C; Km(alpha-D-Xylulose) 3.9e-05 ± 4.68e-06 M, kcat/Km(alpha-D-Xylulose) 2.641e+04 M^-1 s^-1, kcat 1.03 ± 0.093 s^-1
  - alpha-D-Xylulose => alpha-D-Xylose; cofactor Co2+; rate law Michaelis-Menten; pH 7.5, 35 °C; kcat/Km(alpha-D-Xylulose) 2.829e+04 M^-1 s^-1, kcat 0.99 ± 0.089 s^-1, Km(alpha-D-Xylulose) 3.5e-05 ± 4.2e-06 M
Streptomyces sp.: xylose isomerase (EC 5.3.1.5). Source: Kinetic studies of Mg(2+)-, Co(2+)- and Mn(2+)-activated D-xylose isomerases (PMID 1831974).
  - alpha-D-Xylulose => alpha-D-Xylose; cofactor Mg2+; rate law Michaelis-Menten; pH 8, 35 °C; Km(alpha-D-Xylulose) 6.5e-05 ± 7.8e-06 M, kcat/Km(alpha-D-Xylulose) 1.2e+05 M^-1 s^-1, kcat 7.8 ± 0.702 s^-1
  - alpha-D-Xylulose => alpha-D-Xylose; cofactor Co2+; rate law Michaelis-Menten; pH 8, 35 °C; kcat/Km(alpha-D-Xylulose) 3.5e+04 M^-1 s^-1, Km(alpha-D-Xylulose) 0.00016 ± 1.9e-05 M, kcat 5.6 ± 0.504 s^-1
  - alpha-D-Xylulose => alpha-D-Xylose; cofactor Mn2+; rate law Michaelis-Menten; pH 8, 35 °C; kcat/Km(alpha-D-Xylulose) 1.733e+04 M^-1 s^-1, Km(alpha-D-Xylulose) 7.5e-05 ± 9e-06 M, kcat 1.3 ± 0.117 s^-1
Streptomyces violaceoruber: xylose isomerase (EC 5.3.1.5), xylA (P14405). Source: Kinetic studies of Mg(2+)-, Co(2+)- and Mn(2+)-activated D-xylose isomerases (PMID 1831974).
  - alpha-D-Xylulose => alpha-D-Xylose; cofactor Mg2+; rate law Michaelis-Menten; pH 8, 35 °C; Km(alpha-D-Xylulose) 6.1e-05 ± 5.04e-06 M, kcat 5.3 ± 0.477 s^-1, kcat/Km(alpha-D-Xylulose) 8.688e+04 M^-1 s^-1
  - alpha-D-Xylulose => alpha-D-Xylose; cofactor Co2+; rate law Michaelis-Menten; pH 8, 35 °C; kcat/Km(alpha-D-Xylulose) 4.048e+04 M^-1 s^-1, kcat 8.5 ± 0.765 s^-1, Km(alpha-D-Xylulose) 0.00021 ± 2.5e-05 M
  - alpha-D-Xylulose => alpha-D-Xylose; cofactor Mn2+; rate law Michaelis-Menten; pH 8, 35 °C; Km(alpha-D-Xylulose) 0.0001 ± 1.2e-05 M, kcat 0.68 ± 0.061 s^-1, kcat/Km(alpha-D-Xylulose) 6800 M^-1 s^-1